Pathway: L-arginine biosynthesis
Organism: Ehrlichia chaffeensis (strain ATCC CRL-10679 / Arkansas)

Class: Amino-acid biosynthesis

Sub-pathway: L-arginine from L-ornithine and carbamoyl phosphate
Step 2 of 3: Argininosuccinate synthase, gene argG (ECH_0680), UniProt Q2GGE6, EC 6.3.4.5
  L-citrulline + L-aspartate + ATP = 2-(N(omega)-L-arginino)succinate + AMP + diphosphate + H(+) [RHEA:10932]
  Location: Cytoplasm
  Evidence for the pathway: by sequence model
Step 3 of 3: Argininosuccinate lyase, gene argH (ECH_0937), UniProt Q2GFQ7, EC 4.3.2.1
  2-(N(omega)-L-arginino)succinate = fumarate + L-arginine [RHEA:24020]
  Location: Cytoplasm
  Evidence for the pathway: by sequence model

Sub-pathway: N(2)-acetyl-L-ornithine from L-glutamate
Step 2 of 4: Acetylglutamate kinase, gene argB (ECH_0594), UniProt Q2GGM8, EC 2.7.2.8
  N-acetyl-L-glutamate + ATP = N-acetyl-L-glutamyl 5-phosphate + ADP [RHEA:14629]
  Location: Cytoplasm
  Evidence for the pathway: by sequence model
Step 3 of 4: N-acetyl-gamma-glutamyl-phosphate reductase, gene argC (ECH_1017), UniProt Q2GFI0, EC 1.2.1.38
  N-acetyl-L-glutamate 5-semialdehyde + phosphate + NADP(+) = N-acetyl-L-glutamyl 5-phosphate + NADPH + H(+) [RHEA:21588]
  Location: Cytoplasm
  Evidence for the pathway: by sequence model
